Organism: Bacillus cereus (strain B4264)

Member: Coproheme decarboxylase, gene chdC (BCB4264_A5511), UniProt B7HG50, EC 1.3.98.5
  Fe-coproporphyrin III + 2 H2O2 + 2 H(+) => heme b + 2 CO2 + 4 H2O [RHEA:56516]
  Fe-coproporphyrin III + H2O2 + H(+) => harderoheme III + CO2 + 2 H2O [RHEA:57940]
  harderoheme III + H2O2 + H(+) => heme b + CO2 + 2 H2O [RHEA:57944]
  Cofactors: Fe-coproporphyrin III
  Evidence for the pathway: by sequence model

Pathway: protoheme biosynthesis (porphyrin-containing compound metabolism) in Bacillus cereus (strain B4264).
